Organism: Saccharomyces cerevisiae S288C
Source: Gene Ontology annotations (SGD)

Targets (1):
- GSP1 (S000004284), Ran GTPase GSP1: target of guanyl-nucleotide exchange factor activity, genetic interaction, PMID 11589573

Protein: BUD5
Regulator gene: S000000634, Ras family guanine nucleotide exchange factor BUD5
